kaempferol diglycoside biosynthesis (pollen-specific) (MetaCyc pathway)

3 reactions in ModelSEED biochemistry, ordered through shared intermediates.

1. UDP-galactose + Luteolin => UDP + H+ + Trifolin
  UDP-galactose:kaempferol 3-O-beta-D-galactosyltransferase, rxn04623; EC 2.4.1.234; dG'0 -17.2 +/- 0.6 kcal/mol (eQuilibrator)
2. UDP-glucose + Trifolin <=> UDP + H+ + Kaempferol 3-O-beta-D-glucosylgalactoside
  R08128, rxn11514; dG'0 -1.4 +/- 0.6 kcal/mol (eQuilibrator)
3. Kaempferol + UDP-D-galactopyranose => UDP + H+ + Trifolin
  unnamed reaction, rxn45314; EC 2.4.1.234; dG'0 -18.4 +/- 0.4 kcal/mol (eQuilibrator)

Classes: Flavonol Biosynthesis; Flavonoid Biosynthesis; Phenylpropanoid Derivative Biosynthesis; Secondary Metabolite Biosynthesis